Organism: Homo sapiens
Category: Metabolite Pathway / Metabolic

## Description
Vibegron is a drug that is not metabolized by the human body as determined by current research and biotransformer analysis. Vibegron passes through the liver and is then excreted from the body mainly through the kidney.

## Proteins
Solute carrier organic anion transporter family member 1B1 (SLCO1B1, Q9Y6L6)

## Compounds and other labels in the diagram
Liver

## References
PMID 29126136, PMID 10358072, PMID 10601278, PMID 10644574

Pathway: Vibegron Drug Metabolism (SMP0130908, PW132576)